Pathway figure: Signaling Pathway and Dysregulation of PD1 and its Ligands in Lymphoid Malignancies
Paper: Signaling Pathway and Dysregulation of PD1 and its Ligands in Lymphoid Malignancies. Yi Xia, et al. Biochim Biophys Acta. ;1865(1):58-71. PMC4733614, Figure 2
Text mining of the figure suggests these Homo sapiens genes: APC, IFNG, CD28, CD80

Caption: In the cellular immune response, IFN-γ serves as a measure of T-cell activation. Upon initial TCR ligation, T cells secrete IFN-γ which induces PD-L1 upregulation on antigen-presenting cells (APCs). Activated T cells highly express PD-1. The activation of the PD-1 signaling pathway negatively regulates effector T (Teff) cells by limiting cytokine secretion and proliferation, and possibly affects the retention time on APCs to execute cytotoxic activity. PD-L1 also can competitively bind to CD80 and inhibit the costimulation effect of CD28. Moreover, although controversial, PD-1 signaling is presumed to promote the maintenance and suppressive ability of regulatory T (Treg) cells and thus further strengthen the inhibition of effector function. Additionally, reverse signaling through PD-Ls may deliver negative signals to the APCs.
